# Nr1h3, nuclear receptor subfamily 1, group H, member 3 (Mus musculus)

Lipid-related gene in the LIPID MAPS Proteome Database (LMP000296). Gene ID 22259. UniProt Q91X41.

Synonyms: AU018371; LXR; RLD1; Unr1
Map Location: 2 E1 2 50.52 cM
Similarity: Belongs to the nuclear hormone receptor family.
Similarity: Contains nuclear receptor DNA-binding domain.
GO function: DNA binding (IDA); ligand-activated sequence-specific DNA binding RNA polymerase II transcription factor activity (IDA); sequence-specific DNA binding (IEA); sequence-specific DNA binding transcription factor activity (IDA); steroid hormone receptor activity (IEA); zinc ion binding (IEA)
GO process: cellular lipid metabolic process (IDA); intracellular receptor signaling pathway (IDA); negative regulation of transcription, DNA-templated (IMP); regulation of transcription, DNA-templated (IDA)
GO component: nucleus (IDA)
Domains: Liver X receptor; Nuclear hormone receptor, ligand-binding; Nuclear hormone receptor, ligand-binding, core; Steroid hormone receptor; Zinc finger, NHR/GATA-type; Zinc finger, nuclear hormone receptor-type